Regulon: SdpR regulon
Organism: Bacillus halodurans C-125
Source: RegPrecise 3
Regulator type: Transcription factor
Regulation mode: repressor
Size: 2 genes in 1 operons
Method: comparative genomics reconstruction; positions are relative to the first gene's start codon
Biological process: Toxin-antitoxin system
Effector: SdpI, signal transduction protein
Regulator family: ArsR
Regulator locus tag: BH0945
Regulog: SdpR - Bacillales

Regulated operons:
- sdpR-sdpI. Site: ATTTAAGTAATTGCTTAAAT at -42 (score 5.9). Genes: sdpR (BH0945): Transcriptional regulator of SdpC resistance operon; sdpI (BH0946): Integral membrane SdpC antitoxin.
